Protein Synthesis: Tyrosine
Source: PathBank, through Pathway Commons. Organism: Homo sapiens.
The pairs below are inferred automatically from reactions and complexes. Any citations are for those, not for the pair itself.

Network:
- L-tyrosine is consumed under control of YARS1.
- L-tyrosine is used to produce adenosine 5'-monophosphate [PMID 911815, 1874447, 1998498, 2176490, 2785919, 3170595 and 23 more].
- YARS1 controls production of adenosine 5'-monophosphate.
- Found in complexes with one another: FAU, RACK1, RPL10, RPL10A, RPL11, RPL12, RPL13, RPL13A, RPL14, RPL15, RPL17, RPL18, RPL18A, RPL19, RPL21, RPL22, RPL23, RPL23A, RPL24, RPL26, RPL27, RPL27A, RPL28, RPL29, RPL3, RPL30, RPL31, RPL32, RPL34, RPL35, RPL35A, RPL36, RPL36A, RPL37, RPL37A, RPL38, RPL39, RPL4, RPL41, RPL5, RPL6, RPL7, RPL7A, RPL8, RPL9, RPLP0, RPLP1, RPLP2, RPS10, RPS11, RPS12, RPS13, RPS14, RPS15, RPS15A, RPS16, RPS17, RPS18, RPS19, RPS2, RPS20, RPS21, RPS23, RPS24, RPS25, RPS26, RPS27, RPS28, RPS29, RPS3, RPS3A, RPS4X, RPS5, RPS6, RPS7, RPS8, RPS9, RPSA, UBA52 [PMID 11960984, 12777385, 14681386, 14681455, 14743216, 15883184 and 7 more].
- Found in complexes with one another: FAU, RACK1, RPL10, RPL10A, RPL11, RPL12, RPL13, RPL13A, RPL14, RPL15, RPL17, RPL18, RPL18A, RPL19, RPL21, RPL22, RPL23, RPL23A, RPL24, RPL26, RPL27, RPL27A, RPL28, RPL29, RPL3, RPL30, RPL31, RPL32, RPL34, RPL35, RPL35A, RPL36, RPL36A, RPL37, RPL37A, RPL38, RPL39, RPL4, RPL41, RPL5, RPL6, RPL7, RPL7A, RPL8, RPL9P7, RPLP0, RPLP1, RPLP2, RPS10, RPS11, RPS12, RPS13, RPS14, RPS15, RPS15A, RPS16, RPS17, RPS18, RPS19, RPS2, RPS20, RPS21, RPS23, RPS24, RPS25, RPS26, RPS27, RPS28, RPS29, RPS3, RPS3A, RPS4X, RPS5, RPS6, RPS7, RPS8, RPS9, RPSA, UBA52 [PMID 12777385, 14681386, 14681455, 25901680, 26684695, 30075139 and 2 more].
- Found in complexes with one another: FAU, RACK1, RPL10, RPL10A, RPL11, RPL12, RPL13, RPL13A, RPL14, RPL15, RPL17, RPL18, RPL18A, RPL19, RPL21, RPL22, RPL23, RPL23A, RPL24, RPL26, RPL27, RPL27A, RPL28, RPL29, RPL3, RPL30, RPL31, RPL32, RPL34, RPL35, RPL35A, RPL36, RPL36A, RPL37, RPL37A, RPL38, RPL39, RPL4, RPL41, RPL5, RPL6, RPL7, RPL7A, RPL8, RPL9P8, RPLP0, RPLP1, RPLP2, RPS10, RPS11, RPS12, RPS13, RPS14, RPS15, RPS15A, RPS16, RPS17, RPS18, RPS19, RPS2, RPS20, RPS21, RPS23, RPS24, RPS25, RPS26, RPS27, RPS28, RPS29, RPS3, RPS3A, RPS4X, RPS5, RPS6, RPS7, RPS8, RPS9, RPSA, UBA52 [PMID 12777385, 14681386, 14681455, 25901680, 26684695, 30075139 and 2 more].

Genes (82): FAU, RACK1, RPL10, RPL10A, RPL11, RPL12, RPL13, RPL13A, RPL14, RPL15, RPL17, RPL18, RPL18A, RPL19, RPL21, RPL22, RPL23, RPL23A, RPL24, RPL26, RPL27, RPL27A, RPL28, RPL29, RPL3, RPL30, RPL31, RPL32, RPL34, RPL35, RPL35A, RPL36, RPL36A, RPL37, RPL37A, RPL38, RPL39, RPL4, RPL41, RPL5, RPL6, RPL7, RPL7A, RPL8, RPL9, RPL9P7, RPL9P8, RPLP0, RPLP1, RPLP2, RPS10, RPS11, RPS12, RPS13, RPS14, RPS15, RPS15A, RPS16, RPS17, RPS18, RPS19, RPS2, RPS20, RPS21, RPS23, RPS24, RPS25, RPS26, RPS27, RPS28, RPS29, RPS3, RPS3A, RPS4X, RPS5, RPS6, RPS7, RPS8, RPS9, RPSA, UBA52, YARS1
Small molecules (2): L-tyrosine; adenosine 5'-monophosphate